MNXR101310: Alpha-1,6-mannosyl-glycoprotein 2-beta-N-acetylglucosaminyltransferase

Reaction: UDP (MNXM1102128) + ((N-acetyl-D-glucosaminyl)2-(alpha-D-mannosyl)2-beta-D-mannosyl-diacetylchitobiosyl)-L-asparagine (protein) (MNXM6483) = UDP-N-acetyl-alpha-D-glucosamine (MNXM1104529) + (N-acetyl-D-glucosaminyl-(alpha-D-mannosyl)2-beta-D-mannosyl-diacetylchitobiosyl)-L-asparagine (protein) (MNXM9489)
Not balanced or not checked.
Compounds:
- UDP (MNXM1102128; chebi:58223), C9H11N2O12P2, charge -3, SMILES O=C1C=CN([C@@H]2O[C@H](COP(=O)([O-])OP(=O)([O-])[O-])[C@@H](O)[C@H]2O)C(=O)N1
- ((N-acetyl-D-glucosaminyl)2-(alpha-D-mannosyl)2-beta-D-mannosyl-diacetylchitobiosyl)-L-asparagine (protein) (MNXM6483; biggM:n2m2masn)
- UDP-N-acetyl-alpha-D-glucosamine (MNXM1104529; chebi:57705), C17H25N3O17P2, charge -2, SMILES CC(=O)N[C@H]1[C@@H](OP(=O)([O-])OP(=O)([O-])OC[C@H]2O[C@@H](N3C=CC(=O)NC3=O)[C@H](O)[C@@H]2O)O[C@H](CO)[C@@H](O)[C@@H]1O
- (N-acetyl-D-glucosaminyl-(alpha-D-mannosyl)2-beta-D-mannosyl-diacetylchitobiosyl)-L-asparagine (protein) (MNXM9489; biggM:nm2masn)

The same reaction in each source database:
- BiGG M16NTg (Alpha-1,6-mannosyl-glycoprotein 2-beta-N-acetylglucosaminyltransferase): H+ + ((N-acetyl-D-glucosaminyl)2-(alpha-D-mannosyl)2-beta-D-mannosyl-diacetylchitobiosyl)-L-asparagine (protein) + UDP C9H11N2O12P2 = (N-acetyl-D-glucosaminyl-(alpha-D-mannosyl)2-beta-D-mannosyl-diacetylchitobiosyl)-L-asparagine (protein) + UDP-N-acetyl-D-glucosamine
